MNXR200061: reaction in the MetaNetX namespace

Reaction: (13S)-hydroperoxy-(9Z,11E)-octadecadienoate + H2O = 9,12,13-TriHOME
Mass and charge balanced.
Compounds:
- (13S)-hydroperoxy-(9Z,11E)-octadecadienoate (MNXM1104179; chebi:57466), C18H31O4, charge -1, SMILES CCCCC[C@@H](/C=C/C=C\CCCCCCCC(=O)[O-])OO
- H2O (WATER; mnx:WATER), H2O, charge 0, SMILES [H]O[H]
- 9,12,13-TriHOME (MNXM489666; metacycM:CPD-24683), C18H33O5, charge -1, SMILES CCCCCC(O)C(O)/C=C/C(O)CCCCCCCC(=O)[O-]

The same reaction in each source database:
- MetaCyc RXN-23462: (13S)-HPODE + H2O => 9,12,13-TriHOME
